References for The Invertebrate PMP22-Claudin (Claudin2) Family (TC 1.H.2)
============================================================

Izumi, Y. and M. Furuse. (2014). Molecular organization and function of invertebrate occluding junctions. Semin Cell Dev Biol 36: 186-193.
Jaspers MH., Nolde K., Behr M., Joo SH., Plessmann U., Nikolov M., Urlaub H. and Schuh R. (2012). The claudin Megatrachea protein complex. J Biol Chem. 287(44):36756-65.
Jonusaite, S., N. Oulhen, Y. Izumi, M. Furuse, T. Yamamoto, N. Sakamoto, G. Wessel, and A. Heyland. (2022). Identification of the genes encoding candidate septate junction components expressed during early development of the sea urchin, Strongylocentrotus purpuratus, and evidence of a role for Mesh in the formation of the gut barrier. Dev Biol 495: 21-34. [Epub: Ahead of Print]